Curated chemical-gene interactions, Comparative Toxicogenomics Database
Organism: Rattus norvegicus

The compound results in decreased activity of protein:
- Ache, Ada, Bche (PMID 19442822)

The compound results in increased activity of protein:
- Mpo (PMID 19442822)

Compound: indolebutyric acid (MeSH C014612)
